Reaction: Glutarylhydroxamate + 1-propanol = Propyl glutarate + hydroxylamine
Not balanced or not checked.
Compounds:
- Glutarylhydroxamate (MNXM163398; sabiorkM:25075)
- 1-propanol (MNXM6396; chebi:28831), C3H8O, charge 0, SMILES CCCO
- Propyl glutarate (MNXM165086; sabiorkM:25105)
- hydroxylamine (MNXM730229; chebi:15429), H3NO, charge 0, SMILES [H]ON([H])[H]

The same reaction in each source database:
- SABIO-RK: Hydroxylamine + Propyl glutarate = 1-Propanol + Glutarylhydroxamate

Names: omega-amidase
EC numbers: 3.5.1.3 (omega-amidase)
Source identifiers: SABIO-RK 10233
MetaNetX MNXR129541
